# mmu-miR-17-5p (part 3 of 3)

Organism: Mus musculus
Source: DIANA-TarBase

Targets supported by HITS-CLIP, continued:
Zfp141, Zfp143, Zfp146, Zfp148, Zfp157, Zfp160, Zfp212, Zfp213, Zfp217, Zfp236, Zfp24, Zfp248, Zfp251, Zfp26, Zfp263, Zfp273, Zfp275, Zfp280b, Zfp280c, Zfp280d, Zfp281, Zfp282, Zfp292, Zfp317, Zfp318,
Zfp319, Zfp322a, Zfp326, Zfp329, Zfp334, Zfp346, Zfp354c, Zfp36, Zfp362, Zfp369, Zfp384, Zfp385b, Zfp386, Zfp39, Zfp395, Zfp397, Zfp398, Zfp407, Zfp408, Zfp41, Zfp410, Zfp418, Zfp422, Zfp438, Zfp445,
Zfp449, Zfp451, Zfp455, Zfp456, Zfp458, Zfp46, Zfp462, Zfp467, Zfp472, Zfp473, Zfp503, Zfp507, Zfp512, Zfp512b, Zfp513, Zfp516, Zfp518a, Zfp518b, Zfp52, Zfp526, Zfp53, Zfp532, Zfp54, Zfp553, Zfp568,
Zfp58, Zfp580, Zfp592, Zfp597, Zfp598, Zfp599, Zfp60, Zfp607a, Zfp608, Zfp609, Zfp617, Zfp62, Zfp622, Zfp638, Zfp639, Zfp644, Zfp65, Zfp652, Zfp654, Zfp655, Zfp677, Zfp68, Zfp687, Zfp689, Zfp69,
Zfp697, Zfp703, Zfp704, Zfp707, Zfp708, Zfp709, Zfp710, Zfp715, Zfp72, Zfp729a, Zfp729b, Zfp738, Zfp747l1, Zfp748, Zfp770, Zfp772, Zfp775, Zfp777, Zfp788, Zfp800, Zfp81, Zfp827, Zfp830, Zfp831, Zfp84,
Zfp85, Zfp865, Zfp868, Zfp87, Zfp871, Zfp874a, Zfp874b, Zfp9, Zfp933, Zfp943, Zfp948, Zfp952, Zfp954, Zfp955b, Zfp958, Zfp959, Zfp961, Zfpm1, Zfpm2, Zfta, Zfx, Zfyve1, Zfyve16, Zfyve21, Zfyve28,
Zfyve9, Zhx1, Zhx2, Zhx3, Zic1, Zic2, Zkscan1, Zkscan17, Zkscan3, Zkscan6, Zkscan8, Zmiz1, Zmiz2, Zmpste24, Zmym1, Zmym2, Zmym3, Zmym4, Zmym5, Zmym6, Zng1, Znrd2, Znrf1, Znrf2, Znrf3,
Zpr1, Zranb1, Zranb3, Zrsr2, Zscan12, Zscan22, Zscan26, Zscan29, Zswim3, Zswim4, Zswim6, Zswim7, Zup1, Zwilch, Zxdc, Zyg11a, Zyg11b, Zzef1, Zzz3

Targets supported by HITS-CLIP; Luciferase Reporter Assay; Other; qPCR; sRNA-Seq; Western Blot (1):
- Stat3 (signal transducer and activator of transcription 3)

Targets supported by HITS-CLIP; qCLASH (296):
Smg1, Wdr26, Aldh6a1, Dot1l, Mrpl13, Utp4, Skil, Kcnk10, Rab11b, Mylip, Ern1, Ago2, Prorsd1, Phc3, Ankrd13c, Zmat3, Itpr2, Gramd1b, Gmps, Tmem245, Plk3, Mier2, Erlin1, Dmxl1, Rev3l,
Fem1c, Lrp8, Fancd2, Bptf, Rad51c, Unc5b, Letmd1, Arid2, 6030458C11Rik, Urb2, Unk, Irf2bp2, Appl2, Nucks1, Pelp1, Desi2, Mnt, Mrpl16, Chd2, Zxdb, Gpatch8, Larp4, Birc6, Gls, Cers6,
Foxk2, Atxn1l, Tmem33, Bmpr2, Rassf5, Scfd2, Rest, Abi2, Rock2, Echs1, Pigm, Eea1, Bltp3a, Ulk1, Morc2a, Mcm3ap, Pou2af1, Snx27, Ddhd2, Pank3, Zfyve26, Itpkb, Setd2, Dcaf10, Sesn3,
Mbip, Slc16a6, Sel1l, Lrp11, Mybl1, Nufip2, Picalm, Parn, Dcbld2, Slc25a44, Togaram1, Tut7, Cnep1r1, Dip2b, Dcaf12, Sec16a, Fam219b, Clptm1, Bet1l, Mtf1, Spg11, Vps37a, Rbbp6, Stap1, Gm42878,
Mast4, Hif1an, Neo1, Med12, Bcl2l11, Ints1, Sec24a, Chd1, Ddx49, Iws1, Cibar1, Mrpl1, Uxs1, Xpr1, Dmxl2, Pole, Foxo3, Ero1a, Smg7, Tapbpl, Rab11fip1, Rasa1, Mlh1, Lmtk2, B630019K06Rik,
Virma, Atmin, Slc35b4, Rictor, Cd83, Atg2a, Lrch1, Dph2, Igsf3, Hectd1, Mgat2, Aak1, 2510009E07Rik, Rcor1, Sox11, Htt, Tmem38b, Skap2, Mycbp2, Wdr44, Macf1, Kdm7a, Map3k11, Zc2hc1a, Rasa2,
Snapc2, Armc5, Rab11fip3, Rassf3, Zbtb18, Pik3ap1, Bysl, Ttc8, Ppp1r21, D030056L22Rik, Klf9, Cdsn, Bcat2, Rras2, Hint2, Ttc9c, Trim33, Sfxn5, Ube2q2, Dcp1a, Nf1, Clec2i, Trib2, Atg16l1, Camta2,
Gmfb, Ints13, Gramd1a, Btaf1, Sft2d2, Vps13a, Dusp2, Agfg1, Trmt11, Dstyk, Bmp2k, Pisd, Tbc1d12, Pdzd8, Cstf3, Fbxl5, Rpe, Strbp, Mysm1, Acvr1b, Metap1, Mtdh, Bcap29, Ube2o, Sass6,
Zfp367, Usp25, Baz1a, Zfp646, Strn4, Urb1, Exosc7, Tada2b, Ankrd33b, Ago1, Cyp4f13, Copg2, Arid4b, Rab3gap1, Prmt2ip, Tulp3, Kdm6b, Bcr, Usp31, Avl9, Mms22l, Ngrn, Brms1l, Slc25a10, Pon2,
Gsk3b, Hectd4, Pcf11, Slc30a7, Tepsin, Arfgef1, Arhgap11a, Setd1b, Atg2b, Kdm6a, Rrn3, Pde3b, Dtl, Ubr3, Dennd1b, Sharpin, Slc35a2, Ppp1r37, Ehd3, Mtmr14, Mrps30, Fnbp4, Prep, Acbd5, Fbxl14,
Baz2a, Lrrc58, Nsd1, Slc25a28, Gigyf1, Znfx1, Gpr137b, Lrp10, Mgat4a, Ube2j1, Lrrc47, Tnrc6a, E2f3, Otud4, Ankhd1, Ccnd1, Memo1, Zbtb37, Agps, Gba2, Nhlrc3, Uhmk1, 2700049A03Rik, Wasl, Lefty1,
Tet3, Strip1, Tle4, Ppp1r15b, Ccnf, Ncbp3, Tsc22d2, Pde12, Atad2b, Prpf4b, Arl5a, Cdk13, Senp6, Kif21b, Vezt, Elovl6, Chic1, Mars2, Med1, Lrrcc1, Tnfrsf22

Targets supported by HITS-CLIP; qCLASH; sRNA-Seq (111):
Aco2, Actl6a, AI837181, Aifm1, Ankrd50, Anp32e, Ap1m1, Arpc2, Atl3, C1qbp, Calm3, Cand1, Cbfb, Cc2d1a, Cct5, Cmtm3, Cpsf7, Crtc2, Csnk1a1, Cyb5r3, Dazap2, Dctn4, Ddx17, Ddx5, Dstn,
Dtnbp1, E2f4, Eef1b2, Eef1g, Ehmt2, Eif3c, Eif3f, Eif4ebp2, Entr1, Eprs1, Fam120a, Fbxw8, Fmr1, Frmd4a, Fubp1, Gars1, Gdi2, Git1, Gnas, Gns, Hbp1, Hjurp, Hnrnpa0, Insig1, Kdm2a,
Kpnb1, Laptm4a, Mast2, Mcl1, Mknk2, Mob1a, Mtpn, Ncln, Ncstn, Ndufa5, Notch2, Npm1, Nr3c1, Ntan1, Nup107, Nup54, Paip1, Parp10, Pgd, Piezo1, Ppp1r11, Ppp1r8, Prdx3, Prpf8, Psmd2,
Psmd3, Ptbp1, Rack1, Rbbp7, Reep3, Rnf10, Rpl4, Scp2, Serp1, Sgpl1, Slc3a2, Smarcc1, Snw1, Snx5, Sqstm1, Srsf6, St3gal5, Stt3b, Suz12, Tbc1d15, Tbc1d20, Tmem167b, Tnks2, Tnpo3, Tpp1,
Trpc4ap, Trpm7, Tubb4b, Txnip, Ube2l3, Ubr5, Vps26a, Wdr6, Wdr82, Wnk1, Yipf3

Targets supported by HITS-CLIP; sRNA-Seq (1986):
Tbrg1, Ak3, Cdk16, Pola2, Nfic, Cndp2, Adissp, Stx12, Tmod3, Hsp90ab1, Mbnl2, Msh2, Klhl22, Ncbp1, Prrc2a, Flna, Zfp106, Maz, Mak16, Lamb2, Npc2, Rapgef1, Prkag1, Ckap5, Casp2,
Fam162a, Gbp3, Cnot12, Lrp1, Nfx1, Rtp4, Cct8, Tanc1, Fnta, Csnk2b, Lamtor1, Gspt1, Serpinh1, Gtf2ird1, Rnf213, Men1, Chmp1a, Hexb, Tmbim6, Slc44a1, Hexa, Clip3, Nup188, Ndufa10, Acads,
Caprin1, Srsf2, Elmo1, Tcp1, Setd5, Abhd16a, B2m, Tyms, Snrnp200, Spats2, Cog4, Spcs2, Mad1l1, Ddx6, Mcm4, Sat1, Spag9, Rpl23, Ctps1, Kifc1, Psmc1, Cltc, Psmd4, Vcl, F2r,
Yipf4, Anxa2, Amotl1, Timm8b, Samd1, Eif4h, Ssr1, Prpf38b, Gnai2, S100a10, Srrm2, Iars1, Eps8, Ccna2, Ccs, Ptgs1, Vps33a, Nucb1, Cyc1, Slc25a11, Wls, Gyg1, Zranb2, Papss1, Hand2,
Atic, Mcm3, Dazap1, Csnk1d, Lrrc17, Max, Ywhae, Idh2, Cops5, Anxa5, Ociad1, Mydgf, Tab2, Sptan1, Ddx3x, Raly, Gtf2f1, Zcchc24, Ube2h, Tmem97, Gatad2a, Immt, Get4, Kpna2, Vasp,
Trim35, Ttyh3, Ivns1abp, Amotl2, Ptk7, Ephx1, Col1a2, Fhl2, Prrc2b, Mfsd1, Sfr1, Snrpb2, Ogdh, Dhx40, Gpat4, Ube3b, Srp68, Alad, Nxf1, Ndufs6, Plpp1, Arnt, Brd2, Fam168b, Zfp521,
Sec62, Ptprf, Ctnnb1, Stau1, Dnajc14, Acadl, Washc5, Uqcr11, Slc2a1, Fam107b, Inf2, Atp2a2, Itga5, Dhx9, Stag2, Uqcrh, Hp1bp3, Prrx1, Phf5a, Nap1l1, Stxbp1, Hsbp1, Uba3, Ltap1, Dctn1,
Net1, Idh3b, Hk1, Mrpl34, Id3, Tcerg1, Ckap2l, Usp5, Serpinf1, Sdf4, Rfc1, Golm1, Pdlim5, Rbm25, Tmem123, Ephb4, Tm9sf3, Rab14, Rars1, Srsf11, Serinc1, Lman1, Srrm1, Gabarapl1, Ahnak,
Psmc6, Nelfcd, Dlst, Chmp2b, Golt1b, Arl6ip5, Ryk, Sf3b6, Tmem109, Nusap1, Gbp2, Polr2m, Stub1, Ech1, Ppp1ca, Clic1, Eef2, Med6, Trim28, Cpne2, mt-Nd5, Rab6a, Rxra, Tra2a, Phf23,
Dnajc10, Sin3a, Sh3bgrl, Cfl1, Flii, Ndufa1, Psmd7, Dnm2, Ifi47, Mien1, Anxa6, Scd2, Lrrfip1, Abhd4, Tor1aip1, Desi1, Cenpb, Nop56, Pdk3, Nub1, Dpy30, Ap1s1, Fosl2, Mrpl12, Vps26c,
Ctla2a, Xtbd1, Ap2b1, Niban2, Zc3hav1, Ccl2, Sdhc, Ccnb2, Pias2, Gpsm2, Atad2, Pea15a, Fbln5, Cstb, Yme1l1, Myg1, Cryab, Gpt2, Skp1, Plxnb2, Ybx3, Rab1b, Ndrg1, Selenok, Kdm1a,
Mtmr3, Cd82, Esd, Eif2a, Rrm1, Uqcr10, Gaa, Sorbs3, Lmo4, Lpcat3, Tmem184b, Nudt3, Src, Lrrc59, Zfp36l1, Pcyt2, Tor1a, Sdhd, Rab2a, Manbal, Ptges3, Scyl1, Cbx6, Msn, Ier2,
Acot9, Tubb6, Rcn2, Nfix, Usp22, Ints3, Incenp, Cdc25b, Igf2r, Snx8, Supt5, Pgk1, Slc25a4, Zswim8, Ube2q1, Gdi1, Tgfb3, Sh3pxd2a, Ywhah, Eif3b, Pih1d1, Rad23b, Ugcg, Mapk14, Arpp19,
Slc25a17, Psme1, Ptpn12, Mtch1, Ranbp2, Rpl15, Naa12, Ccng1, Stx4a, Eftud2, Eif1a, Hmgn3, Dnm1l, P3h4, Cnih1, Ctnna1, Wwp2, Hnrnpm, Ss18, Ndufb9, Cdh2, Csde1, Kif23, Cacfd1, Mgat1,
Psma3, Cdc16, Prmt1, Smdt1, Ykt6, Prim1, Slc25a3, Hint1, Eef1a1, Jund, Ltbr, Ddx42, Tcf20, Sec31a, Anxa3, Bzw1, Ap1b1, Ghr, Ikbip, Hat1, Pcbp2, Numa1, Syngr2, Prkar1a, Usp1,
Fam3c, Capza2, Ccndbp1, Tm9sf1, Dtx3, Tomm22, Plcg1, Coro1b, Bcl10, Calcoco1, Nasp, Ptpn23, Col4a2, Specc1, Nol7, Rab9, Dap, Dbf4, Gmnn, Tspyl1, Ppp4r1, Ldlr, Leprot, Smg5, Usp4,
Bnip3l, Cx3cl1, Anln, Csk, Phlda3, Fbxo11, Mrpl20, Yap1, Fkbp8, Nsmf, Cav1, Pmp22, Pitpna, Prkci, Cyth3, Calu, Rap1b, Serpinb6a, Phb2, Lbh, Coro1c, Hnrnpa2b1, Prc1, Pcm1, Sigmar1,
Ccar1, Isg20l2, Ptn, Lamb1, Mtrex, Lars2, Riok3, Atp6ap2, Sec24d, Nmt1, Ssr3, Cetn3, Atp1b3, Wdr48, Rex1bd, Hmgn1, Wipi1, Smarca5, Atf1, F3, Parp3, Kif5b, Rps26, Parva, Pnpt1,
Rhoc, Pfkl, Hmgb1, Nde1, Snx2, Sec23a, Maged1, Aip, Trim59, Retreg2, Bod1, Eif3m, Mcm6, Atp6v1a, Kdelr2, Wdr1, Tpm1, Nxt1, Pimreg, Tmed2, Cited2, Cnot8, Hmgcr, Oaf, Pum2,
Etfa, Tpx2, Crk, Hnrnpc, Col4a5, Apbb1ip, Bag6, Rpn1, Wbp2, Qsox1, Mki67, Pdap1, Hnrnpul1, Chmp2a, Bms1, Atp5f1c, Fam13b, Tmed4, Ddx23, Lgals8, Spin1, Abce1, Epb41l2, Ngdn, Pltp,
Ssb, Ppa1, Prdx6, Ly6a, Myo1c, Nfe2l2, Cetn2, Map7d1, Zc3h7b, Sumf1, Aplp2, Eif1b, Tmed3, Ctbp1, Rrp1, Cdc23, Plscr3, Fhl3, Arfgap3, Rad21, Ecm1, Tpm3-rs7, Pole3, Map2k2, Tardbp,
Lrp6, Prkaca, Abracl, Vcan, Nploc4, Hmga2, Aars1, Abi1, Nptn, Myl12a, Ndufs1, Col6a1, Pcolce, Hdlbp, Fam114a1, Zc3h18, Ndufs4, Eif3a, Eif4a2, Slc7a5, Pygo2, Lig1, Tram1, Pfdn2, Cdk2,
Igtp, Pum1, Seh1l, Timp1, Rad9a, Cdc34, Adar, Fads1, Mapre2, Tns2, Llgl1, Col3a1, Rtn4, Tmpo, Ndufa9, Eif3l, Dcaf7, Nup85, Crim1, Kpna6, Abl1, Tor1aip2, Nek9, Gstm5, Lrfn4,
Gsta4, Slit3, Nlgn2, Txndc5, Pdia6, Nedd4, Slc48a1, Emc10, Sec24c, Ehd4, Rdx, Ggnbp2, Ift43, Plrg1, Abcf1, Cbx5, Srebf2, Sympk, Dnmt1, Tagln2, Ddr1, Litaf, Rpa1, Emp2, Plin2,
Aimp2, Slc4a2, Nudt4, Itm2c, Psma7, Pcbp1, Gsn, Erp44, Gnl1, Prdx1, Gnai3, Rps24, Clic4, Larp1, Mapkapk2, Bmpr1a, Calm2, Idh3a, Wsb1, Chac1, Adprh, Top1, Mrpl2, Ajuba, Ncam1,
Naxe, Irf1, Grb2, Sec23b, Rabggtb, Slc38a2, Cirbp, Ergic3, Maf1, Ephb3, Dars1, Ccdc102a, Fndc3b, Nrdc, Smc2, Lamp1, Timeless, Irgm1, Sparc, Rnf4, Magoh, Snai2, Rab10, Fgfr1, Kdelr1,
Anapc1, Galnt1, Sucla2, Tmsb10, Ddit3, Shc1, Hprt1, Atp5f1e, Fcgrt, Pcgf2, Myc, Jpt1, Derl1, Glyr1, Cct4, Pdia3, Myh10, Ehd2, Tpm3, Psmb10, Copb1, Mlec, Prrx2, Xrn2, Prkcsh,
Hs1bp3, H2-K1, Tm7sf3, 4833439L19Rik, S100a13, Lrrc41, Adipor2, Ssr2, Pdia5, Fasn, Banf1, Ccni, Hcfc1, Rnh1, Uqcrc1, Kirrel1, Ccl7, Smu1, Laptm4b, Cct2, Mapk1, Prkacb, Pbxip1, Apex1, Acta2,
Brd8, Dhx15, Naa50, Mthfd2, Calm1, Sfpq, Atp6v1b2, Vwa5a, Peg10, Olfml2b, Txnl1, Bmp1, Osbpl9, Rigi, Dpysl3, Kdm5c, Snap47, Ifi35, Acly, Add1, Tnpo2, Mbnl1, Dhcr24, Aldoa, Ski,
Acadvl, Ebp, Gpc1, Marcks, Poldip2, Scap, Emc2, Fam114a2, Tcf12, G3bp2, Dpf2, Csrp2, Bsg, Cdca4, Ybx1, Ctsb, Pdia4, Cops2, Ctsa, Ccnl2, Uba2, Parp12, Pigt, Atf4, Chp1,
Cic, Actn4, Rnf7, Cope, Map4, Upf1, Lamp2, Isyna1, Tmed9, Dhx38, Pnn, Mmadhc, Bnip2, Psmd13, Szrd1, Aamp, Pja2, Phax, Qars1, Asap1, Map1lc3b, Sdc4, Msrb1, Alkbh5, Retreg3,
Cyb5r1, Mcfd2, Carm1, Eif3k, Ilk, Sfxn3, Klhdc3, mt-Co1, Hsd17b12, Kank2, Sox4, St13, Ncapd2, Nrp1, Por, Stard4, Cnot6, Ppp1r12a, Vars1, mt-Nd4, Tbl1x, Rab34, Brd3, Prkd3, Eef1d,
Dynlt3, Acat2, Ctsd, Smc1a, Tpm4, Myo9b, Bcar1, Zfp664, Lztr1, Sun2, Lrig1, Safb, BC029722, Pex5, Racgap1, Marcksl1, Selenof, Cdkn2c, Ccdc80, Ifrd1, Stk11, Plpp2, Ube2b, Scarf2, Ipo9,
Ifnar1, Ddx56, B230219D22Rik, Bag1, Olfml3, Yipf5, Cd47, Metap2, Ripor1, Slc25a5, Wbp11, Col1a1, Filip1l, Smarcc2, Clstn1, Iqgap1, Rac1, Esyt2, Huwe1, Arpc4, Chchd3, Snx3, Ubtf, Ubl7, Rps20,
H1f0, Srsf7, Tm9sf4, Ak1, Fus, Qrich1, Pdha1, Mgrn1, Matr3, Hspa5, Trap1, Rragc, Pip5k1c, Topors, Rsrp1, Srf, Tfg, Syap1, Timp2, Naa20, Degs1, Cnot9, Rhod, Pls3, Rab7,
Sec61b, Dab2, Bltp2, Oaz2, Rps3, Pla2g4a, Stk24, Tmem242, Fam111a, Ank, Sirt2, Nudt9, Ptpa, Prnp, Nup62, Anapc4, Prdx5, Gna11, Mrpl14, Ahsa1, Lmnb1, Psmd12, Dock7, Slc43a3, Ncaph,
Xpnpep1, Ahcyl1, Vps41, Golph3, Ass1, Map1lc3a, Copb2, Nfkb2, Tgif1, Pam, Cct3, Flot2, Cherp, Rnase4, Nfkb1, Tapbp, Scd1, Sbds, Arcn1, Atp6v0d1, Srsf4, Ldhb, Gtf2i, Cdc20, Plin3,
Armcx2, Hsd17b4, B4galt1, 1110038F14Rik, Osbp, Fads2, Ywhab, Cars1, Anxa4, Hnrnpd, Yars1, Baz1b, Rraga, Elovl5, Supt16, Galk1, Gja1, Pink1, Rnf114, Trim44, Ypel3, Crtap, Ap2a1, Mat2a, Micu1,
Abcd3, Herpud1, Dag1, Uhrf2, Bub1b, Psmb2, Fzd1, Rnf5, Pabpc1, Gnpda1, Rabac1, Pttg1ip, Klf6, Me1, Slc50a1, Tnfrsf1a, Sp3, Ppfibp1, Alyref, Slc25a24, Rtcb, Ttc3, Son, Ptgr3, Smad4,
Cxcl12, Mov10, Epb41l3, Usp14, Tgfbi, Slc20a1, Pcdhgc3, Ets2, Hnrnpdl, Cd34, Agpat4, Zyx, Spp1, Wac, Srsf3, Rai14, Cks1b, Pdlim7, Imp3, Lrrc42, Alg10, Cers2, Midn, Cd81, Lgals3,
Vps35, Mbd2, Hyou1, Cdc42, Wbp1l, Ift20, Inppl1, Rabl6, Mmp2, Gpi1, Ogt, Rab11a, Lonp1, Zmynd8, Map3k7, Rpn2, Nf2, Pgrmc2, Cnot2, Emc3, Ndufb3, Papola, Ilf2, Serinc3, Srebf1,
Nckap1, Trappc3, Ldha, Bop1, Rtn3, Faf2, Tsc22d1, Lamc1, Atp1a1, Gbf1, Nid1, Palld, Rpl30, Fbxw11, Smc4, Eif2b5, Gak, Pmf1, Cdc123, Blmh, Ezh2, Cpsf3, Ubap2l, Psma4, Eif3e,
Pacsin2, Cul4a, Ppil2, Ano10, Srpra, Adam10, Oxct1, Agrn, Nfatc3, Eps15l1, Sf3a3, Rnd3, Dnajb12, Ddx39b, Cdc42se1, Pik3r2, Arl2bp, Serf2, Colgalt1, Dhx16, Cct7, Colec12, Hmgcs1, Mbtps1, Myh9,
Tacc3, Polr2a, Snx1, Tecr, Tmx1, Flnb, Usp21, Sfswap, Pitpnb, Anxa1, Snx4, Pip5k1a, Ndufs2, Fam91a1, Cul3, Uhrf1, Mid1ip1, Akt1, Kif11, Samhd1, Tm9sf2, Tpr, Dynll2, Paics, Thbs2,
Hdac2, Ptprk, Rap1gds1, Smc6, Tprg1l, Lsm2, Actr1b, Tbx15, Thra, Ankrd17, Ano6, Ccz1, Ilf3, Ptpra, Mcm7, Ube2c, Rab13, Zc3h14, Pkn2, Tcf25, Nrp2, Dnajb11, Rpl35a, Fto, Ugdh,
R3hdm2, Copg1, Syde1, H3f3b, Dnajc8, Lims1, Smap1, Rbx1, Eny2, Npepps, Stat2, Atp6v0b, Fstl1, 2310022B05Rik, Ubxn4, Sipa1l2, Elp5, Fip1l1, Rbbp4, Dnajb1, Nucleolin, Atxn2l, Cpe, Fyn, P4ha1,
Fbln2, Nes, Sumo3, Lman2, Dcaf8, Phldb1, Plod3, Manf, Lipa, Cdon, Acox1, Egr1, Snrpb, Fth1, Gnl3, Zfp207, Supt4a, Hsp90aa1, Lgals9, Kif1c, Copz1, Ddr2, Masp1, Col4a1, Plp2,
Ddb1, Wsb2, Tmem147, Trip12, Psmc2, Tnfaip1, Sp1, Hmox2, Pxn, Parp9, Rab18, Pnrc1, Sh3glb1, Cd164, Tdrd7, Impact, Cdc37, Arf3, Sdc2, Scrib, Hspg2, Ldb1, Kctd10, P4hb, Plxna1,
Fkbp4, Psmg2, Raf1, Txlna, Vbp1, Srsf5, Cyp51, Isoc1, Fkbp1a, Nap1l4, Rps27l, Nbr1, Col6a2, Xbp1, Vamp3, Arhgap10, Tmem106c, Ubqln2, Dennd5a, Dnajc9, Psma2, Pcyox1, Smc3, Drg1, Vapa,
Rplp0, Ppp4c, Plekho2, Sar1a, Polr2j, Lmf2, Nsdhl, Cotl1, Il1rn, Socs5, Limd2, Fscn1, Dnajc7, Kat7, Tsc2, Cs, Ppp2r5d, Atxn10, Stip1, Bccip, Emc4, Amfr, Itm2b, Srp14, Slbp,
Ppp6r3, Nedd9, Hnrnph2, Sub1, Clcn7, Spop, Tln1, Sars1, Srrt, Ndrg3, Cnot1, Prmt5, Xaf1, Sf3a2, Uck2, Idh1, Frg1, Kdelr3, Mdh2, Arl6ip1, Arhgap29, Eif5, Stom, Ogfr, Ogn,
Scaf11, Reep5, Lix1l, Trp53, G6pdx, Azin1, Cavin2, Mt1, Mtch2, Smyd2, Paip2, Grk6, Hadha, Ubqln4, Tmem256, Adi1, Ttyh2, Vat1, Sart3, Mdm2, Kdm4a, Ccdc50, Ccnd3, Ipo5, Phf10,
Mdc1, Shmt2, Uqcrc2, Trir, Strap, mt-Nd2, Nans, Gorasp2, Babam1, Uqcrb, Eif3i, Fkbp9, Msrb3, Asns, Ndufa2, Rpl37, Actr1a, Myof, Ube4b, Ncor1, Gtf2e2, Srsf1, Saraf, Dnttip2, Chchd2,
Ect2, Prpf6, Snapin, Cct6a, Tmem119, Wwtr1, Cd276, Dync1li2, Gga1, Hsp90b1, Acaa2, Cdk11b, Polr1h, Amot, Ifitm3, Elp2, Zfp91, Glg1, Rer1, Drap1, Tceal9, Nup88, Gnpat, Vdac2, Hmgb2,
Smchd1, Glud1, Hells, Hnrnpu, Rnf181, Asah1, Ube2e3, Dync1h1, Jdp2, Ltbp3, Ergic1, Cavin1, Tmbim4, Mapre1, Rpa2, Psma5, Stk3, Sf3b4, Ei24, Ola1, Wdr45b, Mat2b, Puf60, Rabgap1, Adam9,
9530068E07Rik, Tspan4, Atp8b2, Ankrd13a, Copa, Ndel1, Rab12, Hspe1, Cul1, Psap, Ensa, Zfp36l2, Ddx24, Tcf4, Map2k3, Eif2ak2, Spcs1, Dld, Vps11, Phldb2, Acot7, Adss, Sf3b1, Zdhhc16, Atp5f1a,
Txn2, Il6st, Grina, Selenoh, Nop2, Pex19, Hmox1, Ufd1, Sdha, Clptm1l, Dbn1, Aldh9a1, Actg1, Crkl, Ap3d1, Mrpl30, Pitrm1, Fubp3, Sdf2, Dctn2, Tax1bp1, Actr2, Cdk5rap3, Col5a1, Axl,
Ak2, Srsf9, Sf3a1, Nacc1, Ndufv2, Mmp14, Tars1, Cdc5l, Elovl1, Gsr, Cc2d1b, Rfc3, Rhob, Rtca, Atp5f1d, Pqbp1, Rab31, Anp32a, Actn1, Lzts2, Hnrnpl, Aurkb, Capns1, Josd1, Zwint,
Myadm, Surf4, Slc29a1, Hspa9, Rpl31, Pdxdc1, Dda1, Mprip, Gnb2, Ctdsp2, Stt3a, Psmb7, Tor3a, Actb, Vta1, Ppp1cb, Eif2s1, Actr3, Pef1, Fmnl3, Twsg1, Cops7a, Anapc2, Tns3, Eef1akmt1,
Brd1, Khsrp, Etf1, Drg2, Mrps6, Calr, Anxa7, Mrpl38, Cul4b, Csf1, Pafah1b1, Aup1, Hsd17b10, Pkm, Cdk4, Arhgef40, Chtf8, Eif4g2, Ptp4a2, Angptl2, Timp3, Cdkn1b, Carhsp1, Zfp706, Morf4l2,
Pfdn5, Ctdsp1, Elk3, Poglut1, BC005537, Tkt, Taf6, Eif1, Sbf1, Kctd5, Gsk3a, Cpsf1, Cops8, Aaas, Ice1, Clu, Selenot, Pcmt1, Tmem59, Arf6, Eif3d, Tex261, Anapc5, Ubap2, Orc6,
Igfbp4, Nup153, Tk1, Ube2z, Hadh, Napa, Jup, Ppib, Maoa, Kdm3b, Ywhaz, Gng12, Lrpprc, Ppt1, Siva1, Tpst1, Stk38, Ccm2, Lgmn, Psme3, Parp1, Atxn7l3, Ndufa6, Gxylt2, Supt6,
Lima1, Adcy6, Tmem258, Uso1, Mest, Plec, Ptma, Ndufs3, Slc25a1, Rrm2, Trafd1, Brd4, Sumo1, Atp13a3, Nnt, Yif1b, Mpv17, Ppp2ca, Gna12, Grsf1, Mrps7, Rnf19b, Nolc1, Snx12, Ppp5c,
Basp1, Psmd11, Hspa4, mt-Nd1, Psmd1, Lsm14a, Ptpn11, Erbin, Usp7, Spart, Synpo, Ndufb8, Irgm2, Ubqln1, Scaf8, Gpbp1, Cript, Fundc2, Spg21, Tmem43, Nab2, Cdc50a, E2f1, Msl3, Atp6ap1,
Map2k1, Rpl37a, Capn2, Bax, Rab35, Cd44, Usp19, Hgs, Pmpca, Fermt2, Tipin, Cnbp, Nras, Atp5f1b, Zfr, Lta4h, Polr2b, Ndufs7, Cast, Snx9, Pde6d, Frmd6, Krtcap2, Psen1, Otub1,
Med15, Exosc8, Efr3a, Chd3, Txnrd1, Traf7, Kars1, Tspan3, Rab1a, Tspo, Ddx19a, Kif2c, Errfi1, Eif4enif1, Bcap31, Col12a1, Rpa3, Wdr33, Ddx21, Hdac7, Mrpl49, Slc25a39, Xrcc6, Pfkm, Rnf14,
Pxdn, Cyb5b, Col5a3, Mxra7, Rpl9, Mex3c, Matn2, P3h1, Eno3, Exosc10, Dnaja2, Cwc15, Psip1, Vdac1, Fam216a, Ssbp3, Cdh11, Slc38a4, Pacs2, Ctcf, Hif1a, App, Ythdf1, Eloa, Ip6k1,
Dhx58, Mapk6, Grn, Lap3, Rab5b, Ankfy1, Eif4b, Nono, Ly6e, Lgals3bp, Xpo1, Nagk, Rab5c, Prdx2, Myl9, Cse1l, Adgra2, Emp1, Fam53c, Pcna, Wipi2, Arhgef2, Ppm1g, Hnrnpul2, Ndufv1,
Rhoq, Fam32a, Ptk2, Ndst1, Topbp1, Ptgfrn, Ash2l, Rpl22, Tmem132a, Tspan9, Mtmr2, Mtbp, Slc39a6, Polr2e, Golga2, Slc44a2, Bgn, Rbm22, Irak1, Ywhag, Atxn7l3b, Ckap2, Cops4, Gart, Gid8,
Naca, mt-Cytb, Oat, Pi4kb, Cdk1, Xpot, Bak1, Txndc17, Ppp2r5c, Ciao2a, Pygb, Gpc4, Chchd1, Mrfap1, Phc2, Aff4, Srsf10, Casp3, Plk2, Tsnax, Vgll4, Hnrnpk, Dnajc13, Scarb1, Ddit4,
Gfpt1, Tef, Cox8a, Flot1, Nipsnap2, Ankrd11, Dvl2, Usp47, Edc4, Ablim1, Cat, Dut, Sdcbp, Zfp740, Tmem234, M6pr, Ppp6r1, Rps15a, Nup205, Vim, Sulf2, Cggbp1, Arhgdia, Cd63, Sun1,
Ralgds, Zc3h15, Cst3, Fkbp7, Rps5, Ipo7, Chmp5, Sf1, Eif4a3, Cdkn1a, Capzb, Cald1, Nipbl, Jak1, Cox7a2, Eif4ebp1, Kmt5a, Rere, Tfdp1, Gemin7, Setd7, Pcx, Nsd2, Ifi27, Tcf7l1,
Snx17, Mcm2, Hdac5, Clpp, Tnrc18, Axin1, Ik, Lmna, Aacs, Arf4, Sec63, Rpl7l1, Rin2, Pola1, Irf9, Thbs1, Ssna1, Fxr2, Kctd20, Ptprs, Cdt1, Pkd2, Suv39h1, Map4k4, Sin3b,
Cxxc1, Arf1, Ghitm, Tcirg1, Arhgap1, Psmb4, Rbms2, Top2a, Mgp, Tmem164, Dynlrb1, Msmo1, Luc7l2, Lhfp, Adipor1, Dync1i2, Cers5, Got2, Zfand3, Ppp3r1, Cpt1a, Rsu1, Hnrnph1, Mcm5, Cdk2ap2,
Aprt, Csnk1g2, Canx, Sec14l1, Slc38a10, Ece1, Cnn3, Rangap1, Rbfox2, Ganab, Msh6, Nisch, Nid2, Aqr, Tceal8, Nrep, Gadd45b, Col18a1, Mapkap1, Lasp1, Nampt, Ifngr1, Ndufc1, Rcc2, Urod,
Eif4a1, Nfkbia, Hmgcl, Pdcd6ip, Tmem98, Slc1a3, Snd1, Fxr1, Acat1, Map3k3, Zeb1, Smarca4, Slc61a1, Ugp2, Znhit1, Ap3b1, Tmem165, Mtfr1, Esyt1, Sec61a1, Specc1l, H3f3a, Ddx1, Scaf1, Eif4g1,
Fads3, Nsfl1c, Sptbn1, Fn1, Twf1, Pclaf, Adamts1, Ppp2cb, Selenon, Nrbp1, Polr1d, Flnc, Idh3g, Txndc12, Anp32b, Cldnd1, Araf, Itgb1, Hdac3, Chd4, Lox, Cap1, Dcakd, Ier3, Nelfb,
Slc37a3, Vmp1, Itgav, Api5, Drosha, Man2a1, Usp8, Micu2, Gosr2, Sf3b3, Sf3b2, Nsun2, Ppp1r18, Rras, Htra1, Cdca7, Gnb1, Got1, Fbn1, Sbno2, Rtraf, Mrpl24, Thoc3, Sppl3, Ssrp1,
Nfe2l1, Spcs3, Lamtor4, Uba1, G3bp1, Bclaf1, Psma1, Junb, Rela, Prpf19, Eml4, Vasn, Mapk3, Postn, Bcl9l, Slc35e1, Sri, Coq9, Rbms1, Pdgfrl, Fen1, Wasf2, Klf3, Maea, Wdr43,
Col6a3, Acin1, Arl8b, Aldh2, Fam98b, Rsl1d1, Zmynd11, Srp72, Cops3, Slc6a6, Hnrnpab

Targets supported by HITS-CLIP; sRNA-Seq; Western Blot (1):
Tgfbr2

Targets supported by qCLASH (77):
Acad9 Adgrf3 Arf5 Arl2 Brat1 Camk2n2 Camkmt Cdin1 Cebpb Chd1l Ctdnep1 Cyp2u1 Dcps Ddx19b Ddx55 Dennd11 Dnajc27 Elp3 Ewsr1 Fbxo31 Foxred2 Gapdh Gm11100 H2-D1 Helq
Hmga1b Il18bp Il9r Itpa Klhl17 Map3k9 Med31 Mif Morf4l1 Mzb1 Nars1 Necap2 Neto2 Nudt21 Obi1 Osbpl5 Pacc1 Pard6a Pcid2 Pgam1 Plpbp Poli Pomt2 Ppia Ppp2r1a
Ranbp6 Rasip1 Rbm19 Rnf167 Rpl3 Rpl7a Rplp1 Ruvbl1 Shisa5 Slc24a3 Slc39a1 Slc43a1 Snap29 Sorcs2 Sp4 Stx5a Styx-ps Tbc1d17 Tfb2m Tle5 Tnfrsf23 Ubb Vmn1r191 Ybey Ywhaq
Zfp930 Zic5

Targets supported by qPCR (1):
Bmp4
